ZNF443 (zinc finger protein 443)
Homo sapiens, CollecTRI2

Regulator class: DNA-binding transcription factor
Content: signed links from curated resources and from text mining of abstracts (ExTRI2); counts in brackets are statements of an increase or a decrease

Activated targets (1):
- TNC (tenascin C): ExTRI2; PMID 22575259

Targets with no sign in the literature, given a positive sign by the database's default rules (1):
- PDPN (podoplanin): ExTRI2; PMID 23817087
